Regulon: cg3373 regulon
Organism: Corynebacterium glutamicum ATCC 13032
Source: Abasy Atlas

Repressed targets (3):
- cg3373: strong evidence
- cg3375, hypothetical protein: strong evidence
- cg3374: strong evidence
